Central nervous system myelination enabled by myrf Drer
Organism: Danio rerio
Type: Gene Ontology causal activity model
Gene products: myrf

Activities:
1. activity of myrf [PMID 34544838]
   is causally upstream of or within central nervous system myelination [PMID 34544838]
2. activity of myrf [PMID 34544838]
   is causally upstream of or within oligodendrocyte development [PMID 34544838]
3. activity of myrf [PMID 34544838]
   is causally upstream of or within positive regulation of myelination [PMID 34544838]
Other statements:
- central nervous system myelination
- molecular_function
- myrf
- positive regulation of myelination